Candidate Homo sapiens genes, from OCR of the figure and alias matching: TFE3, TF, CREB3, ARF4, ATF4, EIF2A

Caption: The Golgi stress response. Pathways involving the transcription factor E3 (TFE3), mucin, proteoglycan, heat shock protein 47 (HSP47), cAMP responsive element binding protein 3 (CREB3) and the protein kinase R (PKR)-like ER kinase (PERK) have been identified. The sensors for TFE3, mucin, proteoglycan and HSP47 have not yet been identified. The transcription factors for the mucin, proteoglycan and HSP47 pathways are also not well characterized. In the TFE3 pathway, dephosphorylation of TFE3 causes its nuclear translocation, where it activates transcription of its target genes by interacting with the Golgi apparatus stress response element (GASE) enhancer element. The mucin pathway, which is activated in response to insufficiency of mucin glycosylation, displays crosstalk with the TFE3 pathway. The mucin-type Golgi stress response element (MGSE) is present on the promoter of the TFE3 gene as well. The proteoglycan pathway involves the ER-localized CREB3 (which functions as a sensor for Golgi stress) translocating from the ER to the Golgi to be cleaved by S1P and S2P proteases. The cytosolic region of the truncated CREB3 migrates to the nucleus and activates transcription of ARF4, leading to apoptosis. In the HSP47 pathway, expression of HSP47 (an ER chaperone involved in collagen folding and maturation) inhibits Golgi stress-induced apoptosis. The PERK pathway acts via the eIF2α/ATF4 axis, however, BiP/GRP78 is not induced when this pathway is activated by Golgi stress.
Paper: Signaling Overlap between the Golgi Stress Response and Cysteine Metabolism in Huntington’s Disease. Bindu D. Paul. Antioxidants (Basel). 2021 Sep;10(9):1468. PMC8465517, F2
Pathway figure: Signaling Overlap between the Golgi Stress Response and Cysteine Metabolism in Huntington’s Disease
